Organism: Escherichia coli K-12 MG1655
Location: Cytoplasmic
General function: Involved in nucleotide binding
Specific function: Component of the leucine-specific transport system

Reactions
L-Leucine + Adenosine triphosphate + Water => L-Leucine + Adenosine diphosphate + Phosphate + Hydrogen ion + ADP
L-Valine + Adenosine triphosphate + Water => L-Valine + Adenosine diphosphate + Pyrophosphate + Hydrogen ion + ADP
L-Isoleucine + Adenosine triphosphate + Water => L-Isoleucine + Adenosine diphosphate + Phosphate + Hydrogen ion + ADP

Metabolites
Adenosine triphosphate; ADP; Hydrogen ion; L-Alanine; L-Isoleucine; L-Leucine; L-Threonine; L-Valine; Phosphate; Water

Gene Ontology
Function: adenyl nucleotide binding; adenyl ribonucleotide binding; ATP binding; ATPase activity; binding; catalytic activity; hydrolase activity; hydrolase activity, acting on acid anhydrides; hydrolase activity, acting on acid anhydrides, in phosphorus-containing anhydrides; nucleoside binding; nucleoside-triphosphatase activity; nucleotide binding; purine nucleoside binding; pyrophosphatase activity

References
PMID 2195019, PMID 9278503, PMID 16738553, PMID 8041620

Protein: High-affinity branched-chain amino acid transport ATP-binding protein livF (livF, b3454, UniProt P22731); also called LIV-I protein F